MNXR168310: reaction in the MetaNetX namespace

Reaction: 1-hexadecanoyl-2-(4Z,7Z,10Z,13Z,16Z,19Z-docosahexaenoyl)-sn-glycerol + phosphate = 1-hexadecanoyl-2-(4Z,7Z,10Z,13Z,16Z,19Z-docosahexaenoyl)-sn-glycero-3-phosphate + H2O
Mass and charge balanced.
Compounds:
- 1-hexadecanoyl-2-(4Z,7Z,10Z,13Z,16Z,19Z-docosahexaenoyl)-sn-glycerol (MNXM49402; chebi:82949), C41H68O5, charge 0, SMILES CC/C=C\C/C=C\C/C=C\C/C=C\C/C=C\C/C=C\CCC(=O)O[C@@H](CO)COC(=O)CCCCCCCCCCCCCCC
- phosphate (MNXM9; chebi:43474), HO4P, charge -2, SMILES [H]OP(=O)([O-])[O-]
- 1-hexadecanoyl-2-(4Z,7Z,10Z,13Z,16Z,19Z-docosahexaenoyl)-sn-glycero-3-phosphate (MNXM66494; chebi:82928), C41H67O8P, charge -2, SMILES CC/C=C\C/C=C\C/C=C\C/C=C\C/C=C\C/C=C\CCC(=O)O[C@H](COC(=O)CCCCCCCCCCCCCCC)COP(=O)([O-])[O-]
- H2O (WATER; mnx:WATER), H2O, charge 0, SMILES [H]O[H]

The same reaction in each source database:
- Rhea 43280: 1-hexadecanoyl-2-(4Z,7Z,10Z,13Z,16Z,19Z-docosahexaenoyl)-sn-glycero-3-phosphate + H2O = 1-hexadecanoyl-2-(4Z,7Z,10Z,13Z,16Z,19Z-docosahexaenoyl)-sn-glycerol + phosphate
